Pathway figure: Data suggest multiple potentially active epithelial–mesenchymal transition-associated pathways in CF, with YAP1 mediating their crosstalk
Paper: Exploring YAP1-centered networks linking dysfunctional CFTR to epithelial–mesenchymal transition. Margarida C Quaresma, et al. Life Sci Alliance. 2022 Sep;5(9):e202101326. PMC9060002, F7
Automatic matches of the figure's words to Homo sapiens gene names (unchecked): CFTR, HSP90AB1, LEF1, LDHA, S100A8, MYC, TP53, GSN, CAV1
Automatic matches of the figure's words to Mus musculus gene names (unchecked): Cftr, Hsp90ab1, Lef1, Ldha, S100a8, Myc, Gsn, Cav1

Caption: Several pathways and proteins of interested identified by our study are shown as well as literature-based evidence crosstalk between them. Lines indicate evidence of a relationship between a protein and a pathway and dashed lines indicate crosstalk between signaling pathways.
